Curated chemical-gene interactions, Comparative Toxicogenomics Database
Organism: Homo sapiens

Interactions in context:
- the compound inhibits the reaction [Methylmercury Compounds results in decreased activity of GPX1 protein] (PMID 28383113)
- the compound inhibits the reaction [Methylmercury Compounds results in decreased activity of TXNRD1 protein] (PMID 28383113)
- the compound results in increased expression of and results in increased activity of TXNRD1 protein (PMID 28383113)

Compound: diphenyl disulfide (MeSH C053871)
